A compound

Properties:
  Formula: C24H30N2O2
  Exact mass: 378.2307
  Mol weight: 378.51

Classification:
  Narcotics and psychotropics in Japan [br08308.html] > Narcotics by Cabinet Order Article 1 (163 substances)

The compound described above: Tetrahydrofuranylfentanyl
KEGG compound C22758
Also called: THF-F; THF-fentanyl; N-(1-Phenethylpiperidin-4-yl)-N-phenyltetrahydrofuran-2-carboxamide

Cross-references:
  CAS: 2142571-01-3
  PubChem: 497620113
